Relations of Homo sapiens KDM3A in Comparative Toxicogenomics Database, through Pathway Commons
Pathway Commons computed the links between genes from records about chemicals. Many just mean that two genes share a chemical or a treatment in the cited papers.

KDM3A changes the state of H3-4; MAPK1 [PMID 20881000]; MAPK3 [PMID 20881000].
KDM3A has its expression controlled by HIF1A [PMID 20881000]; PIK3CA [PMID 20453058].
KDM3A has its state changed by AQP7 [PMID 11972053, 32406909]; AQP9 [PMID 11972053, 19341753, 32406909]; AS3MT [PMID 28537708, 32406909]; CTSL [PMID 23968587, 32406909]; GSTO1 [PMID 16930657, 32406909]; PNP [PMID 12928150, 19248796, 32406909]; SLCO1B1 [PMID 16479312, 32406909].
KDM3A is affected by 17beta-hydroxy-17-methylestra-4,9,11-trien-3-one [PMID 16603237]; Arsenic Trioxide [PMID 20458559]; Copper [PMID 20971185]; FR900359 [PMID 37730182]; FREE Fe; Iron; L-ascorbic acid [PMID 22318714]; N(alpha)-methyl-L-tryptophan [PMID 31054353]; acrolein [PMID 32845096]; adefovir pivoxil [PMID 25596134]; aflatoxin B1 [PMID 27153756]; all-trans-retinoic acid [PMID 33167477]; antimycin A [PMID 33512557]; aristolochic acid A [PMID 33212167]; arsenite(3-) [PMID 32406909]; azoxystrobin [PMID 33512557]; benzo[a]pyrene diol epoxide I [PMID 20018196, 26238291]; bisphenol A [PMID 30903817]; butanal [PMID 26079696]; cadmium dichloride [PMID 25596134]; caffeine [PMID 35688186]; carbamazepine [PMID 25979313]; chloroacetaldehyde [PMID 25596134]; cidofovir anhydrous [PMID 25596134]; cisplatin [PMID 25596134, 27392435].
KDM3A is affected by clodronic acid [PMID 25596134]; cobalt dichloride [PMID 19320972, 19376846, 22202117, 23546878, 24386269]; copper(II) chloride [PMID 17211630]; copper(II) sulfate [PMID 19549813]; coumestrol [PMID 19167446]; cyclosporin A [PMID 20106945]; desferrioxamine B [PMID 23546878]; diazinon [PMID 22964155]; dicrotophos [PMID 28302478]; dioxygen [PMID 20042640, 20880076, 20881000, 23546878, 24236059, 25596134 and 2 more]; doxorubicin [PMID 29803840]; ethanol [PMID 23378141]; fenpyroximate [PMID 33512557]; folic acid [PMID 23378141]; gallic acid [PMID 34408198]; hydrogen peroxide [PMID 23410634]; ifosfamide [PMID 25596134]; leflunomide [PMID 28988120]; menadione [PMID 23410634]; motexafin gadolinium [PMID 16357179]; nickel atom [PMID 20881000]; nickel dichloride [PMID 17312168, 21455298, 22318714]; nickel sulfate [PMID 23546878]; nitric oxide [PMID 23546878]; ozone [PMID 32845096, 35430440].
KDM3A is affected by phenobarbital [PMID 19159669, 23091169]; picoxystrobin [PMID 33512557]; pyrimidifen [PMID 33512557]; quercetin [PMID 21632981]; quercitrin [PMID 25193878]; rotenone [PMID 33512557]; sodium arsenite [PMID 28414027, 28595984, 30528433, 34032870]; sodium dichromate [PMID 17685462]; sunitinib [PMID 31533062]; tanespimycin [PMID 31370342]; tebufenpyrad [PMID 33512557]; tert-butyl hydroperoxide [PMID 23410634]; urethane [PMID 28818685]; valproic acid [PMID 15901671, 23179753, 25979313, 27188386, 37505509]; vandetanib [PMID 16052530]; zinc acetate [PMID 16357179]; zinc dichloride [PMID 22202117]; zoledronic acid [PMID 25596134].
KDM3A is in a complex with G3BP1; HIF3A; KLK3; NKX3-1; SPRY2.